Organism: Synechococcus sp. (strain RCC307)

Member: Triosephosphate isomerase, gene tpiA (SynRCC307_0974), UniProt A5GSL8, EC 5.3.1.1
  D-glyceraldehyde 3-phosphate = dihydroxyacetone phosphate [RHEA:18585]
  Location: Cytoplasm
  Evidence for the pathway: by sequence model

Pathway: gluconeogenesis (carbohydrate biosynthesis) in Synechococcus sp. (strain RCC307).
